Regulated entity: NCOA6
Type: protein
Organism: Homo sapiens
Identifier: Q14686
Protein name: Nuclear receptor coactivator 6

Curated causal relations that act on it:
1. MAPK1 (Mitogen-activated protein kinase 1) up-regulates the activity of NCOA6 by phosphorylation at Ser884 (NKDVTLTsPLLVNLL).
  Evidence (PMID 11773444; in vitro): In vitro phosphorylation studies with His-tagged TRBP (795–931) suggested that S884 can be phosphorylated by MAPK (ERK2) in vitro (Fig. 10A).Analysis of in vitro and in vivo receptor interactions with TRBP suggested that S884 allowed selective interactions for ERβ, TR, and RXR vs. ERα.